Pathway figure: Mechanism of GGO inhibited cervical cancer cell proliferation and angiogenesis
Paper: Ginseng glucosyl oleanolate inhibit cervical cancer cell proliferation and angiogenesis via PI3K/AKT/HIF-1α pathway. Sitong Liu, et al. NPJ Sci Food. 2024;8(NA). PMC11659631, F8
Candidate Homo sapiens genes, from OCR of the figure and alias matching: MTOR, SPRY2, PTEN, MMP2, MMP9

Caption: Sry2 probably was a potential target for GGO to play a dual role in inhibiting cervical cancer cell proliferation and angiogenesis. GGO inhibited the PI3K/AKT/HIF-1α signaling pathway in the VEGF/VEGFR autocrine axis and the VEGF/VEGFR2 paracrine pathway by activating Spry2. Graphical abstract was created with Figdraw
